Organism: Bos taurus
Type: enzyme
EC: 1.2.4.1
General function: Energy production and conversion
Specific function: The pyruvate dehydrogenase complex catalyzes the overall conversion of pyruvate to acetyl-CoA and CO(2), and thereby links the glycolytic pathway to the tricarboxylic cycle.

Reactions
Pyruvic acid + Coenzyme A + NAD => Acetyl-CoA + Carbon dioxide + NADH
Pyruvic acid + Lipoamide => S-Acetyldihydrolipoamide-E + Carbon dioxide
Pyruvic acid => Acetyl-CoA

Associated metabolites
Pyruvic acid; Thiamine pyrophosphate

Pathways
Citric Acid Cycle (SMP0087163); Pyruvate Metabolism (SMP0087231); Transfer of Acetyl Groups into Mitochondria (SMP0087254); Warburg Effect (SMP0087270)

Protein: Pyruvate dehydrogenase E1 component subunit alpha, somatic form, mitochondrial (gene PDHA1, UniProt A7MB35, BMDBP01074)